Ortholog: C-type lectin domain family 12 member B
KEGG ortholog K17517
Symbol: CLEC12B

[Functional classification]
  KEGG Orthology (KO) > Brite Hierarchies > Protein families: signaling and cellular processes > Pattern recognition receptors
  KEGG Orthology (KO) > Brite Hierarchies > Protein families: signaling and cellular processes > Lectins
  Pattern recognition receptors > Membrane-bound pattern recognition receptors > C-type lectin receptors
  Lectins > C-Type lectins > Gropu 5: NK-cell receptors

[Genes in model organisms]
  Homo sapiens (human): CLEC12B
  Mus musculus (house mouse): Clec12b
  Rattus norvegicus (rat): Clec12b

[References]
  Hoffmann SC et al. Identification of CLEC12B, an inhibitory receptor on myeloid cells. J Biol Chem 282:22370-5 (2007) PMID:17562706
